DTX2P1-UPK3BP1-PMS2P11 (Homo sapiens): relations recorded in Comparative Toxicogenomics Database

DTX2P1-UPK3BP1-PMS2P11 is affected by benzo[a]pyrene [PMID 27901495]; carmustine [PMID 15980968]; doxorubicin [PMID 29803840]; tert-butyl hydroperoxide [PMID 15336504]; valproic acid [PMID 29154799].